iEC1368_DH5a: Folate Metabolism
Organism: Escherichia coli DH5[alpha]
9 reactions and 10 genes.
The model file names no subsystems; reactions are grouped by the subsystem or pathway that their identifiers have in BiGG, VMH, KEGG or MetaCyc, so a group may be only a fragment of its pathway.

1. Glycolaldehyde dehydrogenase (GCALDD), EC 1.2.1.21
   Glycolaldehyde + H2O + NAD+ => Glycolate + 2 H+ + NADH  (cytosol)
   Genes: AldA [locus_3552]
   Rhea 20004, 20002; KEGG R01333; MetaNetX MNXR100060

2. Aminomethyltransferase (FOMETRi), EC 2.1.2.10
   5-Formyltetrahydrofolate + H+ => H2O + 5,10-Methenyltetrahydrofolate  (cytosol)
   Genes: Fau [locus_2173]
   Rhea 34770, 34769; KEGG R02300; MetaNetX MNXR99614

3. Methenyltetrahydrofolate cyclohydrolase (MTHFC), EC 3.5.4.9, 1.5.1.15
   H2O + 5,10-Methenyltetrahydrofolate <=> 10-Formyltetrahydrofolate + H+  (cytosol)
   Genes: FolD [locus_3878]
   Rhea 23701, 23700; KEGG R01655; MetaNetX MNXR101748

4. Formyltetrahydrofolate deformylase (FTHFD), EC 3.5.1.10
   10-Formyltetrahydrofolate + H2O => Formate + H+ + 5,6,7,8-Tetrahydrofolate  (cytosol)
   Genes: PurU [locus_3080]
   Rhea 19833, 19835; KEGG R00944; MetaNetX MNXR99669

5. Formate-tetrahydrofolate ligase (FTHFLi), EC 6.3.4.3
   ATP + Formate + 5,6,7,8-Tetrahydrofolate => 10-Formyltetrahydrofolate + ADP + Phosphate  (cytosol)
   Rhea 20221, 20223; KEGG R00943; MetaNetX MNXR99672

6. Glycine Cleavage System (GLYCL), EC 1.4.4.2, 1.8.1.4, 2.1.2.10
   Glycine + NAD+ + 5,6,7,8-Tetrahydrofolate => CO2 + 5,10-Methylenetetrahydrofolate + NADH + Ammonium  (cytosol)
   Genes: GcvH [locus_2166] and GcvP [locus_2165] and GcvT [locus_2167] and Lpd [locus_1521]
   Rhea 27760, 27759; KEGG R01221; MetaNetX MNXR100330

7. Methylenetetrahydrofolate dehydrogenase (NADP) (MTHFD), EC 1.5.1.5
   5,10-Methylenetetrahydrofolate + NADP+ <=> 5,10-Methenyltetrahydrofolate + NADPH  (cytosol)
   Genes: FolD [locus_3878]
   Rhea 22814, 22813; KEGG R01220; MetaNetX MNXR101749

8. Tetrahydrofolate aminomethyltransferase (THFAT), EC 2.1.2.10
   H2O + 5,10-Methenyltetrahydrofolate => 5-Formyltetrahydrofolate + H+  (cytosol)
   Genes: GlyA [locus_1278]
   Rhea 34770, 34769; KEGG R02300; MetaNetX MNXR99614

9. 5,10-methylenetetrahydrofolate reductase (NADH) (MTHFR2), EC 1.5.1.20
   2 H+ + 5,10-Methylenetetrahydrofolate + NADH => 5-Methyltetrahydrofolate + NAD+  (cytosol)
   Genes: MetF [locus_2890]
   Rhea 19822, 19823; KEGG R07168; MetaNetX MNXR101751

Genes: Fau, PurU, GcvH, GcvP, GcvT, Lpd, AldA, FolD, MetF, GlyA